DYRK1B: pathway-derived functional interactions
Reactome functional interaction network. Organism: Homo sapiens.

- DYRK1B is acted on by [expression control] MAX, REST, USF1.